MNXR169980: reaction in the MetaNetX namespace

Reaction: UDP + H(+) + 4-methoxyestrone 3-O-(beta-D-glucuronate) = UDP-alpha-D-glucuronate + 4-methoxyestrone
Mass and charge balanced.
Compounds:
- UDP (MNXM1102128; chebi:58223), C9H11N2O12P2, charge -3, SMILES O=C1C=CN([C@@H]2O[C@H](COP(=O)([O-])OP(=O)([O-])[O-])[C@@H](O)[C@H]2O)C(=O)N1
- H(+) (MNXM1; mnx:PROTON), H, charge 1, SMILES [H+]
- 4-methoxyestrone 3-O-(beta-D-glucuronate) (MNXM745127; chebi:136973), C25H31O9, charge -1, SMILES COC1=C(O[C@@H]2O[C@H](C(=O)[O-])[C@@H](O)[C@H](O)[C@H]2O)C=CC2=C1CC[C@@H]1[C@@H]2CC[C@]2(C)C(=O)CC[C@@H]12
- UDP-alpha-D-glucuronate (MNXM1104890; chebi:58052), C15H19N2O18P2, charge -3, SMILES O=C1C=CN([C@@H]2O[C@H](COP(=O)([O-])OP(=O)([O-])O[C@H]3O[C@H](C(=O)[O-])[C@@H](O)[C@H](O)[C@H]3O)[C@@H](O)[C@H]2O)C(=O)N1
- 4-methoxyestrone (MNXM729396; chebi:136972), C19H24O3, charge 0, SMILES COC1=C(O)C=CC2=C1CC[C@@H]1[C@@H]2CC[C@]2(C)C(=O)CC[C@@H]12

The same reaction in each source database:
- Rhea 53068: 4-methoxyestrone + UDP-alpha-D-glucuronate = 4-methoxyestrone 3-O-(beta-D-glucuronate) + UDP + H(+)
